Single-stranded nucleotide
KEGG compound C03730

[Properties]
Formula: C10H19O16P3R2(C5H8O6PR)n

[Cross-references]
PubChem: 6494
ChEBI: 9161
